WRKY transcription factor group III
KEGG ortholog K28584
Symbol: WRKY_III

Genes in model organisms
* Arabidopsis thaliana (thale cress): WRKY67, WRKY64, ABO3, WRKY66, WRKY55, WRKY54, WRKY46, WRKY70, WRKY41, WRKY53, WRKY62, WRKY38, WRKY30
* Oryza sativa japonica (Japanese rice): 107276056, 107276131, 107276287, 107276640, 107277067, 107277470, 107277481, 107277720, 107278742, 107279019, 107279783, 112936146, 112938270, 4324183, 4327611, 4332680, 4332755, 4338413, 4339665, 4340188, 4344296, 4345456, 4346768, 4349610, 4349611, 4349612, 4351327, 4351328, 9266067, 9268836, 9269857, 9270031
